MNXR151254: AtECH2

Reaction: (2E)-decenoyl-CoA + H2O = (3R)-3-hydroxydecanoyl-CoA
Mass and charge balanced.
EC numbers: 3.1.2.2 (palmitoyl-CoA hydrolase); 4.2.1.107 (3alpha,7alpha,12alpha-trihydroxy-5beta-cholest-24-enoyl-CoA hydratase); 4.2.1.119 (enoyl-CoA hydratase 2)

The same reaction in each source database:
- MetaCyc RXN-14805: (3R)-hydroxydecanoyl-CoA <= (2E)-dec-2-enoyl-CoA + H2O
- Rhea 45992: (3R)-3-hydroxydecanoyl-CoA = (2E)-decenoyl-CoA + H2O
- SABIO-RK 9673: H2O + trans-Dec-2-enoyl-CoA = (3R)-Hydroxydecanoyl-CoA
- ModelSEED rxn37285 (AtECH2; (3R)-3-hydroxyacyl-CoA hydro-lyase; 2-enoyl-CoA hydratase 2; D-3-hydroxyacyl-CoA hydro-lyase; D-specific 2-trans-enoyl-CoA hydratase; ECH2; MFE-2; MaoC; PhaJAc; RXN-7699.c.metaexp.CPD-12777_T2-DECENOYL-COA; enoyl-CoA hydratase 2): (R)-3-hydroxydecanoyl-CoA = H2O + (2E)-Decenoyl-CoA
- ModelSEED rxn37287 (AtECH2; (3R)-3-hydroxyacyl-CoA hydro-lyase; 2-enoyl-CoA hydratase 2; D-3-hydroxyacyl-CoA hydro-lyase; D-specific 2-trans-enoyl-CoA hydratase; ECH2; MFE-2; MaoC; PhaJAc; RXN-7699.x.metaexp.CPD-12777_T2-DECENOYL-COA; enoyl-CoA hydratase 2): (R)-3-hydroxydecanoyl-CoA = H2O + (2E)-Decenoyl-CoA
